Organism: Burkholderia pseudomallei (strain 668)

Sub-pathway: UMP from uracil
Step 1 of 1: Uracil phosphoribosyltransferase, gene upp (BURPS668_1233), UniProt A3N7G1, EC 2.4.2.9
  UMP + diphosphate = 5-phospho-alpha-D-ribose 1-diphosphate + uracil [RHEA:13017]
  Cofactors: Mg(2+)
  Regulation: Allosterically activated by GTP.
  Function: Catalyzes the conversion of uracil and 5-phospho-alpha-D-ribose 1-diphosphate (PRPP) to UMP and diphosphate.
  Evidence for the pathway: by sequence model

Pathway: UMP biosynthesis via salvage pathway (pyrimidine metabolism) in Burkholderia pseudomallei (strain 668).
